Caption: Hijacking of cellular signaling cascades blocks the bactericidal activities of phagocytes. Elevation of cAMP concentration in the cytosol of CR3-expressing myeloid phagocytes activates a wealth of signaling cascades that converge towards ablation of bactericidal activities of phagocytes, such as oxidative burst and phagocytic uptake and killing of opsonized bacteria. By an as-yet unknown mechanism, CyaA/cAMP signaling inhibits the activity of the Syk kinase and blocks, thereby, CR3 signaling triggered by binding of iC3b-opsonized bacteria to the open (extended) CR3 receptor []. In parallel, cAMP activates the protein kinase A (PKA) and the exchange protein directly activated by cAMP (Epac) signaling pathways, interfering with numerous physiological signaling processes (see parallel in this issue the in-depth review of CyaA-triggered signaling by Novak et al.). In particular, PKA mediates by an as yet undefined mechanism the activation of the Src homology domain 2 containing protein tyrosine phosphatase (SHP) 1 []. This provokes inhibition of ERK1/2 and together with Epac-mediated inhibition of phospholipase C (PLC) inhibits the assembly of the NADPH oxidase, production of reactive oxygen species (ROS) and oxidative burst of neutrophils and macrophages [,]. In macrophages, the activation of SHP-1 yields dephosphorylation of the c-Fos subunit of the transcription factor AP-1 and blocks expression of TLR-inducible NO synthase (iNOS), which enables the internalized non-opsonized B. pertussis bacteria to evade NO-mediated intracellular killing [,]. Lastly, activation of SHP-1, inhibition of the pro-survival kinase Akt/PKB and inhibition of ERK1/2 act together to abrogate degradation of BimEL. Enhanced BimEL levels then activate Bax and trigger apoptosis of macrophages through the mitochondrial pathway [].
Paper: Invasion of Dendritic Cells, Macrophages and Neutrophils by the Bordetella Adenylate Cyclase Toxin: A Subversive Move to Fool Host Immunity. Giorgio Fedele, et al. Toxins (Basel). 2017 Oct;9(10):293. PMC5666340, F2
Pathway figure: Hijacking of cellular signaling cascades blocks the bactericidal activities of phagocytes
